MNXR188508: Testosterone exchange

Reaction: testosterone (MNXM1363892) [side 1] = testosterone (MNXM1363892) [side 2]
Mass and charge balanced. Transport between compartments.
Compounds:
- testosterone (MNXM1363892; chebi:17347), C19H28O2, charge 0, SMILES C[C@]12CC[C@H]3[C@@H](CCC4=CC(=O)CC[C@@]43C)[C@@H]1CC[C@@H]2O

The same reaction in each source database:
- BiGG EX_tststerone_e (Testosterone exchange): Tststerone c [model boundary] = Tststerone c [extracellular]
- BiGG TSTSTERONEt (Testosterone transport): Tststerone c [cytosol] = Tststerone c [extracellular]
- BiGG TSTSTERONEtr (Testosterone intracellular transport): Tststerone c [cytosol] = Tststerone c [endoplasmic reticulum]
- ModelSEED rxn33121 (TR_met1138_c_x): Testosterone [inside] = Testosterone [outside]
- ModelSEED rxn33122 (TR_met1138_c_m): Testosterone [inside] = Testosterone [outside]
- VMH TSTSTERONEt: testosterone [extracellular] => testosterone [cytosol]
- VMH TSTSTERONEtr: testosterone [endoplasmic reticulum] => testosterone [cytosol]
